Polystyrenes (part 3 of 3)
Mus musculus, Comparative Toxicogenomics Database, MeSH D011137

- [Microplastics results in increased abundance of Polystyrenes] which results in increased expression of TNS3 mRNA (PMID 36167205)
- [Microplastics results in increased abundance of Polystyrenes] which results in decreased expression of TRF mRNA (PMID 36167205)
- [Microplastics results in increased abundance of Polystyrenes] which results in increased expression of TRIM14 mRNA (PMID 36167205)
- [Microplastics results in increased abundance of Polystyrenes] which results in decreased expression of TRIM24 mRNA (PMID 36167205)
- [Microplastics results in increased abundance of Polystyrenes] which results in decreased expression of TRIM27 mRNA (PMID 36167205)
- Polystyrenes inhibits the reaction [[Cadmium Chloride results in increased abundance of Cadmium] which results in increased expression of TRP53 protein] (PMID 37022104)
- [Microplastics results in increased abundance of Polystyrenes] which results in decreased expression of TSKU mRNA (PMID 36167205)
- [Microplastics results in increased abundance of Polystyrenes] which results in decreased expression of TTPA mRNA (PMID 36167205)
- [Microplastics results in increased abundance of Polystyrenes] which results in increased expression of UGT1A7C mRNA (PMID 36167205)
- [Microplastics results in increased abundance of Polystyrenes] which results in decreased expression of USPL1 mRNA (PMID 36167205)
- [Microplastics results in increased abundance of Polystyrenes] which results in decreased expression of UTP4 mRNA (PMID 36167205)
- [Microplastics results in increased abundance of Polystyrenes] which results in increased expression of and results in increased secretion of VCAM1 protein (PMID 39265698)
- [Microplastics results in increased abundance of Polystyrenes analog] which results in increased expression of VIM protein (PMID 39053876)
- [Microplastics results in increased abundance of Polystyrenes] which results in increased expression of VIM protein (PMID 39053876)
- [Microplastics results in increased abundance of Polystyrenes] which results in decreased expression of VNN1 mRNA (PMID 36167205)
- [Microplastics results in increased abundance of Polystyrenes] which results in decreased expression of WNT10A mRNA (PMID 39053876)
- [Microplastics results in increased abundance of Polystyrenes] which results in increased expression of WNT10B mRNA (PMID 39053876)
- [Microplastics results in increased abundance of Polystyrenes analog] which results in increased expression of WNT16 mRNA (PMID 39053876)
- [Microplastics results in increased abundance of Polystyrenes analog] which results in increased expression of WNT2 mRNA (PMID 39053876)
- [Microplastics results in increased abundance of Polystyrenes analog] which results in increased expression of WNT2B mRNA (PMID 39053876)
- [Microplastics results in increased abundance of Polystyrenes analog] which results in decreased expression of WNT3A mRNA (PMID 39053876)
- [Microplastics results in increased abundance of Polystyrenes] which results in decreased expression of WNT3A mRNA (PMID 39053876)
- [Microplastics results in increased abundance of Polystyrenes analog] which results in increased expression of WNT4 mRNA (PMID 39053876)
- [Microplastics results in increased abundance of Polystyrenes analog] which results in increased expression of WNT4 protein (PMID 39053876)
- [Microplastics results in increased abundance of Polystyrenes] which results in increased expression of WNT4 mRNA (PMID 39053876)
- [Microplastics results in increased abundance of Polystyrenes] which results in increased expression of WNT4 protein (PMID 39053876)
- [Microplastics results in increased abundance of Polystyrenes analog] which results in decreased expression of WNT5A mRNA (PMID 39053876)
- [Microplastics results in increased abundance of Polystyrenes] which results in decreased expression of WNT5A mRNA (PMID 39053876)
- [Microplastics results in increased abundance of Polystyrenes analog] which results in increased expression of WNT6 mRNA (PMID 39053876)
- [Microplastics results in increased abundance of Polystyrenes analog] which results in increased expression of WNT7B mRNA (PMID 39053876)
- [Microplastics results in increased abundance of Polystyrenes] which results in decreased expression of WNT8B mRNA (PMID 39053876)
- [Microplastics results in increased abundance of Polystyrenes] which results in decreased expression of WNT9B mRNA (PMID 39053876)
- [Microplastics results in increased abundance of Polystyrenes] which results in decreased expression of YAF2 mRNA (PMID 36167205)
- [Microplastics results in increased abundance of Polystyrenes] which results in increased expression of ZBED5 mRNA (PMID 36167205)
- [Polystyrenes results in increased abundance of Microplastics] which results in decreased expression of ZBTB16 mRNA (PMID 38735450)
- [Polystyrenes results in increased abundance of Microplastics] which results in decreased expression of ZBTB16 protein (PMID 38735450)
- [Microplastics results in increased abundance of Polystyrenes] which results in increased expression of ZFP36L2 mRNA (PMID 36167205)
- [Microplastics results in increased abundance of Polystyrenes] which results in decreased expression of ZFP9 mRNA (PMID 36167205)
- [Microplastics results in increased abundance of Polystyrenes] which results in decreased expression of ZW10 mRNA (PMID 36167205)

Effects on cell and tissue processes:
- [Microplastics results in increased abundance of Polystyrenes] which results in increased apoptotic process, in Liver (PMID 39967350)
- [Microplastics results in increased abundance of Polystyrenes] which results in increased apoptotic process, in Colon (PMID 39967350)
- [Polystyrenes results in increased abundance of Microplastics] which results in increased apoptotic process, in Testis (PMID 38735450)
- [Polystyrenes results in increased abundance of Microplastics] which results in increased apoptotic process, in Testis, Spermatogonia, Cell Line (PMID 38735450)
- [[Polystyrenes results in increased abundance of Microplastics] which affects hepatocyte homeostasis] which results in increased cell death, in Hepatocytes (PMID 39864238)
- [[Acetylcysteine results in decreased abundance of Reactive Oxygen Species] which results in decreased cellular response to toxic substance] which results in decreased susceptibility to Polystyrenes, in RAW 264.7 Cells (PMID 35833596)
- [Polystyrenes results in increased abundance of Microplastics] which results in increased cellular senescence, in Hepatocytes (PMID 39864238)
- [Microplastics results in increased abundance of Polystyrenes analog] which results in increased collagen fibril organization, in Kidney Tubules (PMID 39053876)
- [Microplastics results in increased abundance of Polystyrenes analog] which results in increased collagen fibril organization, in Kidney Medulla (PMID 39053876)
- [Microplastics results in increased abundance of Polystyrenes] which results in increased collagen fibril organization, in Kidney Tubules (PMID 39053876)
- [Microplastics results in increased abundance of Polystyrenes] which results in increased collagen fibril organization, in Kidney Medulla (PMID 39053876)
- Polystyrenes promotes the reaction [[Cadmium Chloride results in increased abundance of Cadmium] which results in increased collagen fibril organization], in Lung (PMID 37022104)
- Polystyrenes promotes the reaction [[[Cadmium Chloride results in increased abundance of Cadmium] which affects copper ion homeostasis] which results in decreased abundance of Copper], in Lung (PMID 37022104)
- [Microplastics results in increased abundance of Polystyrenes analog] which affects creatinine metabolic process, in Serum (PMID 39053876)
- [[Microplastics results in increased abundance of Polystyrenes analog] which affects creatinine metabolic process] which results in increased abundance of Creatinine, in Serum (PMID 39053876)
- [Microplastics results in increased abundance of Polystyrenes] which results in increased detection of oxidative stress, in Liver (PMID 39967350)
- [Microplastics results in increased abundance of Polystyrenes] which results in increased detection of oxidative stress, in Colon (PMID 39967350)
- [[Microplastics results in increased abundance of Polystyrenes] which results in increased detection of oxidative stress] which results in decreased activity of CAT protein, in Liver (PMID 39967350)
- [[Microplastics results in increased abundance of Polystyrenes] which results in increased detection of oxidative stress] which results in decreased activity of CAT protein, in Colon (PMID 39967350)
- [[Microplastics results in increased abundance of Polystyrenes] which results in increased detection of oxidative stress] which results in decreased superoxide dismutase activity, in Liver (PMID 39967350)
- [[Microplastics results in increased abundance of Polystyrenes] which results in increased detection of oxidative stress] which results in decreased superoxide dismutase activity, in Colon (PMID 39967350)
- [[Microplastics results in increased abundance of Polystyrenes] which results in increased detection of oxidative stress] which results in increased abundance of Malondialdehyde, in Liver (PMID 39967350)
- [[Microplastics results in increased abundance of Polystyrenes] which results in increased detection of oxidative stress] which results in increased abundance of Malondialdehyde, in Colon (PMID 39967350)
- Polystyrenes promotes the reaction [[[Cadmium Chloride results in increased abundance of Cadmium] which results in increased detection of oxidative stress] which results in increased abundance of Malondialdehyde], in Lung (PMID 37022104)
- [[Polystyrenes results in increased abundance of Microplastics] which co-treated with Diethylhexyl Phthalate] results in decreased establishment of Sertoli cell barrier, in Blood-Testis Barrier (PMID 36174316)
- Polystyrenes promotes the reaction [Lipopolysaccharides results in increased glutathione metabolic process], in Spleen (PMID 35833596)
- Polystyrenes promotes the reaction [[Lipopolysaccharides results in increased glutathione metabolic process] which results in decreased abundance of Glutathione], in Spleen (PMID 35833596)
- [Polystyrenes results in increased abundance of Microplastics] which results in decreased glutathione peroxidase activity, in Testis (PMID 38735450)
- [Polystyrenes results in increased abundance of Microplastics] which results in decreased glutathione peroxidase activity, in Testis, Spermatogonia, Cell Line (PMID 38735450)
- [Polystyrenes results in increased abundance of Microplastics] which affects hepatocyte homeostasis, in Hepatocytes (PMID 39864238)
- Polystyrenes promotes the reaction [[Cadmium Chloride results in increased abundance of Cadmium] which results in increased inflammatory response], in Lung (PMID 37022104)
- Polystyrenes inhibits the reaction [[[Cadmium Chloride results in increased abundance of Cadmium] which affects iron ion homeostasis] which results in increased abundance of Iron], in Lung (PMID 37022104)
- [Polystyrenes results in increased abundance of Microplastics] which results in decreased iron ion homeostasis, in Kidney (PMID 39532264)
- [Microplastics results in increased abundance of Polystyrenes] which results in increased leukocyte migration involved in inflammatory response, in Colon (PMID 39967350)
- [Polystyrenes results in increased abundance of Microplastics] which results in increased lipid droplet formation, in Liver (PMID 39864238)
- Lipopolysaccharides promotes the reaction [Polystyrenes results in increased lipid oxidation], in Spleen (PMID 35833596)
- Lipopolysaccharides promotes the reaction [[Polystyrenes results in increased lipid oxidation] which results in increased abundance of Malondialdehyde], in Spleen (PMID 35833596)
- [Polystyrenes results in increased abundance of Microplastics] which results in increased lipid oxidation, in Testis, Spermatogonia, Cell Line (PMID 38735450)
- [Polystyrenes results in increased abundance of Microplastics] which results in increased lipid oxidation, in Plasma (PMID 39864238)
- [Polystyrenes results in increased abundance of Microplastics] which results in increased lipid oxidation, in Liver (PMID 39864238)
- [[Polystyrenes results in increased abundance of Microplastics] which results in increased lipid oxidation] which results in increased abundance of Malondialdehyde, in Testis (PMID 38735450)
- [[Polystyrenes results in increased abundance of Microplastics] which results in increased lipid oxidation] which results in increased abundance of Malondialdehyde, in Plasma (PMID 39864238)
- [[Polystyrenes results in increased abundance of Microplastics] which results in increased lipid oxidation] which results in increased abundance of Malondialdehyde, in Liver (PMID 39864238)
- Polystyrenes results in increased lipid oxidation, in Spleen (PMID 35833596)
- [Polystyrenes results in increased lipid oxidation] which results in increased abundance of Malondialdehyde, in Spleen (PMID 35833596)
- [Microplastics results in increased abundance of Polystyrenes] which affects macrophage homeostasis, in Macrophages (PMID 39265698)
- Polystyrenes inhibits the reaction [[[Cadmium Chloride results in increased abundance of Cadmium] which affects manganese ion homeostasis] which results in increased abundance of Manganese], in Lung (PMID 37022104)
- [[Polystyrenes results in increased abundance of Microplastics] which affects regulation of mitochondrial membrane potential] which results in increased mitochondrial depolarization, in Testis, Spermatogonia, Cell Line, Mitochondria (PMID 38735450)
- [Polystyrenes results in increased abundance of Microplastics] which results in increased mitochondrial depolarization, in Testis, Spermatogonia, Cell Line, Mitochondria (PMID 38735450)
- [[Cadmium Chloride results in increased abundance of Cadmium] which co-treated with Polystyrenes] results in decreased mitochondrion organization, in Lung, Mitochondria (PMID 37022104)
- [Microplastics results in increased abundance of Polystyrenes] which results in decreased mitochondrion organization, in Liver, Mitochondria (PMID 39967350)
- [Microplastics results in increased abundance of Polystyrenes] which results in decreased mitochondrion organization, in Colon, Mitochondria (PMID 39967350)
- Polystyrenes results in decreased mitochondrion organization, in Lung, Mitochondria (PMID 37022104)
- [Polystyrenes results in increased abundance of Microplastics] which affects mitochondrion organization, in Spermatogonia, Mitochondria (PMID 38735450)
- [Polystyrenes results in increased abundance of Microplastics] which affects mitochondrion organization, in Testis, Spermatogonia, Cell Line, Mitochondria (PMID 38735450)
- [[Polystyrenes results in increased abundance of Microplastics] which co-treated with Diethylhexyl Phthalate] affects mitochondrion organization, in Epididymis, Epithelial Cells, Mitochondria (PMID 36174316)
- [Polystyrenes results in increased abundance of Microplastics] which affects mitotic cell cycle process, in Testis, Spermatogonia, Cell Line (PMID 38735450)
- [[Polystyrenes results in increased abundance of Microplastics] which affects mitotic cell cycle process] which results in decreased mitotic G2 phase, in Testis, Spermatogonia, Cell Line (PMID 38735450)
- [[Polystyrenes results in increased abundance of Microplastics] which affects mitotic cell cycle process] which results in increased mitotic G1 phase, in Testis, Spermatogonia, Cell Line (PMID 38735450)
- Polystyrenes results in increased negative regulation of ATP biosynthetic process, in Myoblasts, Cell Line (PMID 39551124)
- Polystyrenes results in increased negative regulation of cell cycle phase transition, in Myoblasts, Cell Line (PMID 39551124)
- MitoTEMPO inhibits the reaction [Polystyrenes results in increased negative regulation of cell population proliferation], in Myoblasts, Cell Line (PMID 39551124)
- Polystyrenes results in increased negative regulation of cell population proliferation, in Myoblasts, Cell Line (PMID 39551124)
- Rotenone promotes the reaction [Polystyrenes results in increased negative regulation of cell population proliferation], in Myoblasts, Cell Line (PMID 39551124)
- Polystyrenes results in increased negative regulation of germ cell proliferation, in Testis, Spermatocytes, Cell Line (PMID 39002813)
- [Polystyrenes results in increased abundance of Microplastics] which results in increased negative regulation of glutathione biosynthetic process, in Kidney (PMID 39532264)
- [Polystyrenes results in increased abundance of Microplastics] which results in increased negative regulation of glutathione peroxidase activity, in Kidney (PMID 39532264)
- Lipopolysaccharides promotes the reaction [Polystyrenes results in increased negative regulation of superoxide dismutase activity], in Spleen (PMID 35833596)
- Polystyrenes promotes the reaction [Lipopolysaccharides results in increased negative regulation of superoxide dismutase activity], in Spleen (PMID 35833596)
- Polystyrenes results in increased negative regulation of superoxide dismutase activity, in Spleen (PMID 35833596)
- delphinidin inhibits the reaction [Polystyrenes results in increased positive regulation of adipose tissue development], in Adipose Tissue, White (PMID 38291899)
- Polystyrenes results in increased positive regulation of adipose tissue development, in Adipose Tissue, White (PMID 38291899)
- Polystyrenes analog results in increased positive regulation of apoptotic process, in Macrophages, Cell Line, Tumor (PMID 36503103)
- [Polystyrenes results in increased abundance of Microplastics] which results in increased positive regulation of ferroptosis, in Kidney (PMID 39532264)
- [Acetylcysteine results in decreased abundance of Reactive Oxygen Species] inhibits the reaction [Lipopolysaccharides promotes the reaction [Polystyrenes results in increased positive regulation of inflammatory response]], in RAW 264.7 Cells (PMID 35833596)
- [Acetylcysteine results in decreased abundance of Reactive Oxygen Species] inhibits the reaction [Polystyrenes promotes the reaction [Lipopolysaccharides results in increased positive regulation of inflammatory response]], in RAW 264.7 Cells (PMID 35833596)
- Lipopolysaccharides promotes the reaction [Polystyrenes results in increased positive regulation of inflammatory response], in RAW 264.7 Cells (PMID 35833596)
- Polystyrenes promotes the reaction [Lipopolysaccharides results in increased positive regulation of inflammatory response], in RAW 264.7 Cells (PMID 35833596)
- Polystyrenes results in increased positive regulation of inflammatory response, in RAW 264.7 Cells (PMID 35833596)
- [Polystyrenes results in increased abundance of Microplastics] which results in increased positive regulation of lipid catabolic process, in Kidney (PMID 39532264)
- Polystyrenes results in increased positive regulation of macrophage migration, in Adipose Tissue, White, Macrophages (PMID 38291899)
- Polystyrenes results in increased positive regulation of mitochondrial depolarization, in Myoblasts, Cell Line (PMID 39551124)
- [Acetylcysteine results in decreased abundance of Reactive Oxygen Species] inhibits the reaction [Lipopolysaccharides promotes the reaction [Polystyrenes results in increased positive regulation of necroptotic process]], in RAW 264.7 Cells (PMID 35833596)
- [Acetylcysteine results in decreased abundance of Reactive Oxygen Species] inhibits the reaction [Polystyrenes promotes the reaction [Lipopolysaccharides results in increased positive regulation of necroptotic process]], in RAW 264.7 Cells (PMID 35833596)
- Lipopolysaccharides promotes the reaction [Polystyrenes results in increased positive regulation of necroptotic process], in RAW 264.7 Cells (PMID 35833596)
- Lipopolysaccharides promotes the reaction [Polystyrenes results in increased positive regulation of necroptotic process], in Spleen (PMID 35833596)
- Polystyrenes promotes the reaction [Lipopolysaccharides results in increased positive regulation of necroptotic process], in RAW 264.7 Cells (PMID 35833596)
- Polystyrenes promotes the reaction [Lipopolysaccharides results in increased positive regulation of necroptotic process], in Spleen (PMID 35833596)
- Polystyrenes results in increased positive regulation of necroptotic process, in RAW 264.7 Cells (PMID 35833596)
- Polystyrenes results in increased positive regulation of necroptotic process, in Spleen (PMID 35833596)
- Polystyrenes analog results in increased positive regulation of necrotic cell death, in Macrophages, Cell Line, Tumor (PMID 36503103)
- Polystyrenes analog results in increased positive regulation of nitric oxide biosynthetic process, in Macrophages, Cell Line, Tumor (PMID 36503103)
- [Acetylcysteine results in decreased abundance of Reactive Oxygen Species] inhibits the reaction [Lipopolysaccharides promotes the reaction [Polystyrenes results in increased positive regulation of p38MAPK cascade]], in RAW 264.7 Cells (PMID 35833596)
- [Acetylcysteine results in decreased abundance of Reactive Oxygen Species] inhibits the reaction [Polystyrenes promotes the reaction [Lipopolysaccharides results in increased positive regulation of p38MAPK cascade]], in RAW 264.7 Cells (PMID 35833596)
- Lipopolysaccharides promotes the reaction [Polystyrenes results in increased positive regulation of p38MAPK cascade], in Spleen (PMID 35833596)
- Polystyrenes promotes the reaction [Lipopolysaccharides results in increased positive regulation of p38MAPK cascade], in Spleen (PMID 35833596)
- Polystyrenes promotes the reaction [Lipopolysaccharides results in increased positive regulation of p38MAPK cascade], in RAW 264.7 Cells (PMID 35833596)
- Polystyrenes results in increased positive regulation of p38MAPK cascade, in Spleen (PMID 35833596)
- Polystyrenes results in increased positive regulation of p38MAPK cascade, in RAW 264.7 Cells (PMID 35833596)
- Lipopolysaccharides promotes the reaction [Polystyrenes results in increased positive regulation of reactive oxygen species biosynthetic process], in RAW 264.7 Cells (PMID 35833596)
- Polystyrenes analog results in increased positive regulation of reactive oxygen species biosynthetic process, in Macrophages, Cell Line, Tumor (PMID 36503103)
- Polystyrenes analog results in increased positive regulation of reactive oxygen species biosynthetic process, in Leydig Cells (PMID 36709824)
- Polystyrenes promotes the reaction [Lipopolysaccharides results in increased positive regulation of reactive oxygen species biosynthetic process], in RAW 264.7 Cells (PMID 35833596)
- Polystyrenes results in increased positive regulation of reactive oxygen species biosynthetic process, in RAW 264.7 Cells (PMID 35833596)
- Polystyrenes results in increased positive regulation of reactive oxygen species biosynthetic process, in Myoblasts, Cell Line (PMID 39551124)
- Polystyrenes results in increased positive regulation of superoxide anion generation, in Myoblasts, Cell Line (PMID 39551124)
- Polystyrenes results in increased positive regulation of translation, in Liver (PMID 38291899)
- [Polystyrenes results in increased abundance of Microplastics] which results in increased reactive oxygen species metabolic process, in Testis, Spermatogonia, Cell Line, Mitochondria (PMID 38735450)
- [[Polystyrenes results in increased abundance of Microplastics] which results in increased reactive oxygen species metabolic process] which results in increased abundance of Reactive Oxygen Species, in Testis, Spermatogonia, Cell Line, Mitochondria (PMID 38735450)
- [Polystyrenes affects regulation of bile acid metabolic process] which results in decreased abundance of Taurochenodeoxycholic Acid, in Liver (PMID 38291899)
- [Polystyrenes affects regulation of bile acid metabolic process] which results in decreased abundance of taurohyodeoxycholic acid, in Liver (PMID 38291899)
- [Polystyrenes affects regulation of bile acid metabolic process] which results in increased abundance of hyodeoxycholic acid, in Liver (PMID 38291899)
- [Polystyrenes affects regulation of bile acid metabolic process] which results in increased abundance of muricholic acid, in Cecum (PMID 38291899)
- [Polystyrenes affects regulation of bile acid metabolic process] which results in increased abundance of Ursodeoxycholic Acid, in Cecum (PMID 38291899)
- [Microplastics results in increased abundance of Polystyrenes] which results in increased regulation of cell size, in Hepatocytes (PMID 39967350)
- [Polystyrenes affects regulation of cholesterol metabolic process] which results in increased abundance of Cholesterol, in Liver (PMID 38291899)
- [Polystyrenes results in increased abundance of Microplastics] which affects regulation of mitochondrial membrane potential, in Testis, Spermatogonia, Cell Line, Mitochondria (PMID 38735450)
- Polystyrenes results in increased response to lipopolysaccharide, in RAW 264.7 Cells (PMID 35833596)
- Polystyrenes results in increased response to lipopolysaccharide, in Spleen (PMID 35833596)
- [Polystyrenes results in increased abundance of Microplastics] which affects seminiferous tubule development, in Seminiferous Tubules (PMID 38735450)
- [[Polystyrenes results in increased abundance of Microplastics] which co-treated with Diethylhexyl Phthalate] affects spermatogenesis, in Epididymis, Spermatozoa (PMID 36174316)
- [[[Polystyrenes results in increased abundance of Microplastics] which co-treated with Diethylhexyl Phthalate] affects spermatogenesis] which affects sperm flagellum, in Epididymis, Sperm Tail (PMID 36174316)
- [[[Polystyrenes results in increased abundance of Microplastics] which co-treated with Diethylhexyl Phthalate] affects spermatogenesis] which affects sperm head, in Epididymis, Sperm Head (PMID 36174316)
- [Polystyrenes results in increased abundance of Microplastics] which results in decreased spermatogenesis, in Semen (PMID 38735450)
- [Polystyrenes results in increased abundance of Microplastics] which results in decreased spermatogonial cell division, in Spermatogonia (PMID 38735450)
- [[Polystyrenes results in increased abundance of Microplastics] which co-treated with Diethylhexyl Phthalate] results in decreased sperm motility, in Epididymis, Spermatozoa (PMID 36174316)
- [Polystyrenes results in increased abundance of Microplastics] which results in decreased sperm motility, in Epididymis (PMID 38735450)
- [Microplastics results in increased abundance of Polystyrenes] which results in decreased superoxide dismutase activity, in Liver (PMID 39967350)
- [Microplastics results in increased abundance of Polystyrenes] which results in decreased superoxide dismutase activity, in Colon (PMID 39967350)
- Polystyrenes promotes the reaction [[Cadmium Chloride results in increased abundance of Cadmium] which results in increased superoxide dismutase activity], in Lung (PMID 37022104)
- [Polystyrenes results in increased abundance of Microplastics] which results in decreased superoxide dismutase activity, in Testis (PMID 38735450)
- [Polystyrenes results in increased abundance of Microplastics] which results in decreased superoxide dismutase activity, in Testis, Spermatogonia, Cell Line (PMID 38735450)
- Polystyrenes results in increased superoxide dismutase activity, in Lung (PMID 37022104)
- [Polystyrenes results in increased abundance of Microplastics] which affects triglyceride metabolic process, in Plasma (PMID 39864238)
- [Polystyrenes results in increased abundance of Microplastics] which affects triglyceride metabolic process, in Serum (PMID 39864238)
- [Polystyrenes results in increased abundance of Microplastics] which affects triglyceride metabolic process, in Liver (PMID 39864238)
- [[Polystyrenes results in increased abundance of Microplastics] which affects triglyceride metabolic process] which results in increased abundance of Triglycerides, in Plasma (PMID 39864238)
- [[Polystyrenes results in increased abundance of Microplastics] which affects triglyceride metabolic process] which results in increased abundance of Triglycerides, in Serum (PMID 39864238)
- [[Polystyrenes results in increased abundance of Microplastics] which affects triglyceride metabolic process] which results in increased abundance of Triglycerides, in Liver (PMID 39864238)
- [Microplastics results in increased abundance of Polystyrenes analog] which affects urate metabolic process, in Serum (PMID 39053876)
- [[Microplastics results in increased abundance of Polystyrenes analog] which affects urate metabolic process] which results in increased abundance of Uric Acid, in Serum (PMID 39053876)
- [Microplastics results in increased abundance of Polystyrenes analog] which affects urea metabolic process, in Serum (PMID 39053876)
- [[Microplastics results in increased abundance of Polystyrenes analog] which affects urea metabolic process] which results in increased abundance of Urea, in Serum (PMID 39053876)
